Compound: (+/-)-6-Acetonyldihydrosanguinarine
KEGG compound C12201
Also called: 6-Acetonyl-5,6-dihydrosanguinarine; (+/-)-8-Acetonyldihydrosanguinarine

Properties
- Formula: C23H19NO5
- Exact mass: 389.1263
- Mol weight: 389.40

Cross-references
- CAS: 88588-10-7 37687-34-6
- PubChem: 14347
- ChEBI: 31022
- KNApSAcK: C00024626 C00027777
- NIKKAJI: J585.610H
